RHEA:83115: (17Z)-hexacosenoyl-CoA + O2 = (2E,17Z)-hexacosadienoyl-CoA + H2O2

Left side:
- (17Z)-hexacosenoyl-CoA [(17Z)-hexacosenoyl-CoA(4−)]: CHEBI:74134; formula C47H80N7O17P3S, charge -4; SMILES CCCCCCCC/C=C\CCCCCCCCCCCCCCCC(=O)SCCNC(=O)CCNC(=O)[C@H](O)C(C)(C)COP(=O)([O-])OP(=O)([O-])OC[C@H]1O[C@@H](n2cnc3c(N)ncnc32)[C@H](O)[C@@H]1OP(=O)([O-])[O-]
- O2 [dioxygen]: CHEBI:15379; formula O2, charge 0; SMILES O=O
Right side:
- (2E,17Z)-hexacosadienoyl-CoA [(2E,17Z)-hexacosadi-2,17-enoyl-CoA(4−)]: CHEBI:232758; formula C47H78N7O17P3S, charge -4; SMILES CCCCCCCC/C=C\CCCCCCCCCCCCC/C=C/C(=O)SCCNC(=O)CCNC(=O)[C@H](O)C(C)(C)COP(=O)([O-])OP(=O)([O-])OC[C@H]1O[C@@H](n2cnc3c(N)ncnc32)[C@H](O)[C@@H]1OP(=O)([O-])[O-]
- H2O2 [hydrogen peroxide]: CHEBI:16240; formula H2O2, charge 0; SMILES OO
Reaction SMILES (left to right): CCCCCCCC/C=C\CCCCCCCCCCCCCCCC(=O)SCCNC(=O)CCNC(=O)[C@H](O)C(C)(C)COP(=O)([O-])OP(=O)([O-])OC[C@H]1O[C@@H](N2C=NC3=C2N=CN=C3N)[C@H](O)[C@@H]1OP(=O)([O-])[O-].O=O>>CCCCCCCC/C=C\CCCCCCCCCCCCC/C=C/C(=O)SCCNC(=O)CCNC(=O)[C@H](O)C(C)(C)COP(=O)([O-])OP(=O)([O-])OC[C@H]1O[C@@H](N2C=NC3=C2N=CN=C3N)[C@H](O)[C@@H]1OP(=O)([O-])[O-].[H]OO[H]
Status: preliminary, chemically balanced.
Comment: Inferred from experimental evidence in parent RHEA:78847.
Specific form of: a very-long-chain 2,3-saturated fatty acyl-CoA + O2 = a very-long-chain (2E)-enoyl-CoA + H2O2 (RHEA:78847)

Enzymes curated in Swiss-Prot (7 proteins, 7 organisms):
- Bos taurus (Bovine): ACOX1, Peroxisomal acyl-coenzyme A oxidase 1 (Q3SZP5; physiological direction left-to-right; by similarity)
- Cavia porcellus (Guinea pig): ACOX1, Peroxisomal acyl-coenzyme A oxidase 1 (Q9Z1N0; physiological direction left-to-right; by similarity)
- Homo sapiens (Human): ACOX1, Peroxisomal acyl-coenzyme A oxidase 1 (Q15067; physiological direction left-to-right; curator inference; PMID:17458872)
- Mus musculus (Mouse): Acox1, Peroxisomal acyl-coenzyme A oxidase 1 (Q9R0H0; physiological direction left-to-right; by similarity)
- Phascolarctos cinereus (Koala): ACOX1, Peroxisomal acyl-coenzyme A oxidase 1 (Q8HYL8; physiological direction left-to-right; by similarity)
- Pongo abelii (Sumatran orangutan) (Pongo pygmaeus abelii): ACOX1, Peroxisomal acyl-coenzyme A oxidase 1 (Q5RC19; physiological direction left-to-right; by similarity)
- Rattus norvegicus (Rat): Acox1, Peroxisomal acyl-coenzyme A oxidase 1 (P07872; physiological direction left-to-right; by similarity)

Literature: PMID:35951481
